Nicotinate and nicotinamide metabolism in an organism that the file does not name
Subsystem of OptFlux repository model iAP358, a genome-scale metabolic model of an organism that the file does not name. It holds 7 reactions.

- H2O + nicotinamide → NH3 + nicotinate in the cytoplasm. unk, no gene assigned.
- 5-phospho-alpha-D-ribose 1-diphosphate + nicotinate → nicotinate ribonucleotide + diphosphate in the cytoplasm. unk, no gene assigned.
- ATP + nicotinate ribonucleotide ⇌ deamido-NAD(+) + diphosphate in the cytoplasm. ylaE, no gene assigned.
- ATP + D-ribose + nicotinamide → ADP + H2O + nicotinamide ribonucleotide in the cytoplasm. unk, no gene assigned.
- ATP + nicotinamide ribonucleotide → NAD(+) + diphosphate in the cytoplasm. ylaE, no gene assigned.
- ATP + NAD(+) → ADP + NADP(+) in the cytoplasm. ppnK, no gene assigned.
- H2O + NADP(+) → NAD(+) + phosphate in the cytoplasm. unk, no gene assigned.